Pravastatin Drug Metabolism Action Pathway (SMP0142638, PW144306)

Organism: Homo sapiens
Category: Metabolite Pathway / Drug Action

Compounds and other labels in the diagram
Pravastatin